Koduru2022 - Lactobacillus plantarum JDM1 (BioModels MODEL2210190007): Phenylalanine, tyrosine and tryptophan biosynthesis
Organism: Lactiplantibacillus plantarum JDM1
33 reactions and 33 genes.

1. 3-deoxy-D-arabino-heptulosonate 7-phosphate synthetase (DAHPS), EC 2.5.1.54
   D-Erythrose 4-phosphate + H2O + Phosphoenolpyruvate => 2-Dehydro-3-deoxy-D-arabino-heptonate 7-phosphate + Phosphate  (cytosol)
   Genes: COBRAProtein158

2. 3-dehydroquinate synthase (DHQS), EC 4.2.3.4
   2-Dehydro-3-deoxy-D-arabino-heptonate 7-phosphate => 3-Dehydroquinate + Phosphate  (cytosol)
   Genes: COBRAProtein233

3. 3-dehydroquinate dehydratase (DHQD), EC 4.2.1.10
   3-Dehydroquinate <=> 3-Dehydroshikimate + H2O  (cytosol)
   Genes: COBRAProtein231 or COBRAProtein232

4. shikimate dehdrogenase (SHK3D), EC 1.1.1.25
   3-Dehydroshikimate + H+ + NADPH <=> NADP+ + Shikimate  (cytosol)
   Genes: COBRAProtein681 or COBRAProtein683 or COBRAProtein684 or COBRAProtein682

5. shikimate kinase (SHKK), EC 2.7.1.71
   ATP + Shikimate => ADP + H+ + Shikimate 5-phosphate  (cytosol)
   Genes: COBRAProtein685

6. 3-phosphoshikimate 1-carboxyvinyltransferase (PSCVT), EC 2.5.1.19
   Phosphoenolpyruvate + Shikimate 5-phosphate <=> 5-O-(1-Carboxyvinyl)-3-phosphoshikimate + Phosphate  (cytosol)
   Genes: COBRAProtein622

7. chorismate synthase (CHORS), EC 4.2.3.5
   5-O-(1-Carboxyvinyl)-3-phosphoshikimate => Chorismate + Phosphate  (cytosol)
   Genes: COBRAProtein159

8. anthranilate synthase (ANS1), EC 4.1.3.27
   Chorismate + L-Glutamine => Anthranilate + L-Glutamate + H+ + Pyruvate  (cytosol)
   Genes: (COBRAProtein96 or COBRAProtein95) and COBRAProtein97

9. anthranilate phosphoribosyltransferase (ANPRT), EC 2.4.2.18
   Anthranilate + 5-Phospho-alpha-D-ribose 1-diphosphate => Diphosphate + N-(5-Phospho-D-ribosyl)anthranilate  (cytosol)
   Genes: COBRAProtein94

10. Phosphoribosylanthranilate isomerase (PRAI), EC 5.3.1.24
   1-(2-Carboxyphenylamino)-1-deoxy-D-ribulose 5-phosphate <=> N-(5-Phospho-D-ribosyl)anthranilate  (cytosol)
   Genes: COBRAProtein845

11. phenylalanine transaminase (PHETA), EC 2.6.1.58
   2-Oxoglutarate + L-Phenylalanine <=> L-Glutamate + Phenylpyruvate  (cytosol)
   Genes: COBRAProtein84 or COBRAProtein85 or COBRAProtein117 or COBRAProtein399

12. tyrosine transaminase (TYRTA), EC 2.6.1.5
   2-Oxoglutarate + L-Tyrosine <=> 3-(4-Hydroxyphenyl)pyruvate + L-Glutamate  (cytosol)
   Genes: COBRAProtein399

13. aromatic amino acid aminotransferase tyrosine (TYRTA2), EC 2.6.1.5
   4-Methyl-2-oxopentanoate + L-Tyrosine <=> 3-(4-Hydroxyphenyl)pyruvate + L-Leucine  (cytosol)
   Genes: COBRAProtein614

14. aromatic amino acid aminotransferase tyrosine (TYRTA3), EC 2.6.1.5
   (S)-3-Methyl-2-oxopentanoate + L-Tyrosine <=> 3-(4-Hydroxyphenyl)pyruvate + L-Isoleucine  (cytosol)
   Genes: COBRAProtein612

15. aromatic amino acid aminotransferase tyrosine (TYRTA4), EC 2.6.1.5
   Indolepyruvate + L-Tyrosine <=> 3-(4-Hydroxyphenyl)pyruvate + L-Tryptophan  (cytosol)
   Genes: COBRAProtein402

16. aromatic amino acid aminotransferase phenylalanine (PHETA4), EC 2.6.1.58
   Indolepyruvate + L-Phenylalanine <=> Phenylpyruvate + L-Tryptophan  (cytosol)
   Genes: COBRAProtein399

17. aromatic amino acid aminotransferase phenylalanine (PHETA2), EC 2.6.1.58
   4-Methyl-2-oxopentanoate + L-Phenylalanine <=> L-Leucine + Phenylpyruvate  (cytosol)
   Genes: COBRAProtein399

18. aromatic amino acid aminotransferase tryptophan (TRPTA2), EC 2.6.1.27
   4-Methyl-2-oxopentanoate + L-Tryptophan <=> Indolepyruvate + L-Leucine  (cytosol)
   Genes: COBRAProtein84 or COBRAProtein117 or COBRAProtein399

19. aromatic amino acid aminotransferase tryptophan (TRPTA3), EC 2.6.1.27
   (S)-3-Methyl-2-oxopentanoate + L-Tryptophan <=> L-Isoleucine + Indolepyruvate  (cytosol)
   Genes: COBRAProtein84 or COBRAProtein117 or COBRAProtein399

20. aromatic amino acid aminotransferase phenylalanine (PHETA3), EC 2.6.1.58
   (S)-3-Methyl-2-oxopentanoate + L-Phenylalanine <=> L-Isoleucine + Phenylpyruvate  (cytosol)
   Genes: COBRAProtein399

21. Phenylpyruvate decarboxylase (PHPDC), EC 4.1.1.43
   H+ + Phenylpyruvate => CO2 + Phenylacetaldehyde  (cytosol)
   Genes: COBRAProtein166

22. phenylpyruvate oxidation (chemical) (PHPYROX)
   O2 + Phenylpyruvate => Benzaldehyde + H+ + Oxalate  (cytosol)

23. aromatic amino acid aminotransferase (AAAAT), EC 2.6.1.57
   L-Glutamate + keto-Phenylpyruvate <=> 2-Oxoglutarate + L-Phenylalanine  (cytosol)
   Genes: COBRAProtein792 or COBRAProtein84

24. chorismate mutase (CHORM), EC 5.4.99.5
   Chorismate => Prephenate  (cytosol)
   Genes: COBRAProtein158

25. Prephenate dehydratase (PPHNDHT), EC 4.2.1.51
   H+ + Prephenate => CO2 + H2O + Phenylpyruvate  (cytosol)
   Genes: COBRAProtein585

26. prephenate dehydrogenase (PPND), EC 1.3.1.12
   NAD+ + Prephenate => 3-(4-Hydroxyphenyl)pyruvate + CO2 + NADH  (cytosol)
   Genes: COBRAProtein607

27. L arogenate 2 oxoglutarate aminotransferase (ARGNAT_L)
   L-Arogenate + Oxaloacetate <=> L-Aspartate + Prephenate  (cytosol)
   Genes: COBRAProtein841

28. shikimate:NAD+ 3-oxidoreductase (SHK3D2), EC 1.1.1.282
   3-Dehydroshikimate + H+ + NADH => NAD+ + Shikimate  (cytosol)
   Genes: COBRAProtein681

29. indole-3-glycerol-phosphate synthase (IGPS), EC 4.1.1.48
   1-(2-Carboxyphenylamino)-1-deoxy-D-ribulose 5-phosphate + H+ => C-(3-Indolyl)-glycerol 3-phosphate + CO2 + H2O  (cytosol)
   Genes: COBRAProtein404

30. indole-3-glycerol-phosphate lyase (TRPS3), EC 4.2.1.20
   C-(3-Indolyl)-glycerol 3-phosphate <=> Glyceraldehyde 3-phosphate + Indole  (cytosol)
   Genes: COBRAProtein760 and COBRAProtein761

31. tryptophan synthase subunit beta (TRPS2), EC 4.2.1.20
   Indole + L-Serine => H2O + L-Tryptophan  (cytosol)
   Genes: COBRAProtein760 and COBRAProtein761

32. Indole 3 acetamide amidohydrolase (AMID3), EC 3.5.1.4
   H2O + Indole 3 acetamide => Indole 3 acetate + Ammonium  (cytosol)
   Genes: COBRAProtein769

33. 2-keto-4-pentenoate hydratase (OP4ENH), EC 4.2.1.80
   H2O + 2-Oxopent-4-enoate <=> 4-Hydroxy-2-oxopentanoate  (cytosol)
   Genes: COBRAProtein12